Relations of Homo sapiens KLRC2 in Comparative Toxicogenomics Database, through Pathway Commons
Gene-to-gene relations here were derived automatically, often by joining two papers through a shared chemical. They need not mean that one gene acts on the other.

KLRC2 has its expression controlled by ESR1 [PMID 14699072, 19059307]; ESR2 [PMID 14699072]; TGFB1 [PMID 30165855].
KLRC2 is affected by 17beta-estradiol [PMID 30165855]; 2-palmitoylglycerol [PMID 37199045]; 4-hydroxyphenyl retinamide [PMID 16671099]; 8-Br-cAMP [PMID 22079614]; Delta(9)-tetrahydrocannabinol [PMID 29691375]; N(alpha)-methyl-L-tryptophan [PMID 31054353]; S-(1,2-dichlorovinyl)-L-cysteine [PMID 35811015]; benzo[a]pyrene [PMID 22316170, 27901495]; copper(II) sulfate [PMID 19549813]; fulvestrant [PMID 31601247]; lipopolysaccharide [PMID 35811015]; raloxifene hydrochloride [PMID 14699072, 19059307]; tamoxifen [PMID 19059307].